Curated chemical-gene interactions, Comparative Toxicogenomics Database
Organism: Micropogonias undulatus

The compound binds to protein:
- ESR1, ESR2A, ESR2B (PMID 15001543)

Compound: moxestrol (MeSH C011310)
